LINC01093 (Homo sapiens): relations recorded in Comparative Toxicogenomics Database

LINC01093 is affected by O-methyleugenol [PMID 32234424]; S-(1,2-dichlorovinyl)-L-cysteine [PMID 35811015]; benzo[a]pyrene [PMID 32234424]; lipopolysaccharide [PMID 35811015]; perfluorooctanoic acid [PMID 32588087]; sodium arsenite [PMID 29301061]; valproic acid [PMID 29154799].